Transcription factor: HINFP (histone H4 transcription factor)
Species: Homo sapiens
Database: CollecTRI
Content: signed transcription factor to target gene interactions collected from curated and text-mined resources

Repressed targets (1):
- MBD2 (methyl-CpG binding domain protein 2): ExTRI, TRRUST; PMID 11553631, 14752047

Targets with no sign in the literature, counted as activated by default (9):
- CD44 (CD44 molecule (IN blood group)): ExTRI; PMID 22288532
- CDK2 (cyclin dependent kinase 2): ExTRI; PMID 14585971, 19590016
- CHKA (choline kinase alpha): ExTRI; PMID 17163457
- EIF4G1 (eukaryotic translation initiation factor 4 gamma 1): ExTRI; PMID 14585971, 17163457, 19170105
- FGFR1 (fibroblast growth factor receptor 1): ExTRI; PMID 17163457, 21605641
- HINFP (histone H4 transcription factor): ExTRI; PMID 14585971, 17826007, 21605641
- NPAT (nuclear protein, coactivator of histone transcription): ExTRI; PMID 14585971, 17096384, 17163457, 17577209, 17974976, 19170105, 19590016
- PCSK9 (proprotein convertase subtilisin/kexin type 9): ExTRI, NTNU curated; PMID 22288532
- RB1 (RB transcriptional corepressor 1): ExTRI; PMID 14752047, 15541338
